# LRFN1
Type: protein
Organism: Homo sapiens
Identifier: Q9P244
Protein name: Leucine-rich repeat and fibronectin type III domain-containing protein 1

Curated causal relations that act on it:
- DLG4 (MAGUK scaffold protein DLG4) up-regulates the activity of LRFN1 by binding.
  Evidence (PMID 21736948; Homo sapiens, neuron): SALMs 1-3 contain a C-terminal PDZ-binding motif, which interacts with PSD-95, an abundant postsynaptic scaffolding protein, whereas SALM4 and SALM5 lack PDZ binding. Interactions between SALMs 1–3 and PSD-95 family proteinscould serve a number of functions. SALM1 and SALM2, which lack the ability to interact with a presynaptic ligand and thus cannot be directly targeted to sites of early synaptic adhesion, may require PSD-95 binding for their localization to early synapses.